Methylitaconate (cpd01545) in ModelSEED biochemistry

formula C6H6O4, charge -2, mass 142.0; SMILES C=C(C(=O)[O-])C(C)C(=O)[O-]; InChIKey IZFHMLDRUVYBGK-UHFFFAOYSA-L

Synonyms: (R)-3-methylitaconate; 2-CH2-3-CH3-succinate; 2-Methylene-3-methylsuccinate; 2-methyl-3-methylenesuccinate; 2-methyl-3-methylidenebutanedioate; 2-methylene-3-methylsuccinate; 2-methylene-3-methylsuccinate dianion; 2CH2-3CH3-SUCC

KEGG C02295; MetaCyc 2CH2-3CH3-SUCC; ChEBI 57637

Formed in:
- 2-Methyleneglutarate <=> Methylitaconate (rxn02756, EC 5.4.99.4)
Consumed in:
- Methylitaconate <=> Dimethylmaleic acid (rxn02204, EC 5.3.3.6)